Organism: Pseudomonas aeruginosa PAO1
Source: PAMDB

Proteins:
lipoate synthase lipoic acid synthetase (lis, PA3996); Octanoyltransferase (lipB, PA3997)

Metabolites:
H+; S-adenosyl-L-methionine; 5%27-deoxyadenosine; L-methionine

Pathway: lipoate biosynthesis and incorporation I (PWY0-501)